# Thyrotropin alfa Drug Metabolism (SMP0127721)

Organism: Homo sapiens
Category: Metabolic

## Compounds and other labels in the diagram
Amino acids; Protein